HSV ICP0 to p53-mediated transcription
KEGG network element N00592, Homo sapiens
Type: Pathogen

Definition:
ICP0 -| TP53

Steps:
(1) ICP0 inhibits TP53.

Perturbants:
  K19436 (ICP0)  ICP0; Simplexvirus E3 ubiquitin-protein ligase ICP0

Genes:
  TP53; tumor protein p53 (GeneID 7157)

Network maps:
  Herpes simplex virus 1 (HSV-1) (nt06168)

Pathways:
  Herpes simplex virus 1 infection (hsa05168)

Diseases:
  Herpes simplex virus infection (H00365)

References:
  Boutell C and Everett RD. The herpes simplex virus type 1 (HSV-1) regulatory protein ICP0 interacts with and Ubiquitinates p53. J Biol Chem 278:36596-602 (2003) doi:10.1074/jbc.M300776200
